3,5-dichlorobenzidine
Rattus norvegicus, Comparative Toxicogenomics Database, MeSH C061843

Interactions in context:
- 3,5-dichlorobenzidine binds to and results in decreased activity of AHR protein (PMID 2555073)
